EC 4.2.1.111: 1,5-anhydro-D-fructose dehydratase

Reaction catalysed:
- 1,5-anhydro-D-fructose = ascopyrone M + H2O
Other names: 1,5-anhydro-D-arabino-hex-2-ulose dehydratase; 1,5-anhydro-D-fructose 4-dehydratase; 1,5-anhydro-D-fructose hydrolyase; AF dehydratase; AFDH
Comments:
- Catalyzes one of the steps in the anhydrofructose pathway, which leads to the degradation of glycogen and starch via 1,5-anhydro-D-fructose.
- The other enzymes involved in this pathway are EC 4.2.1.110, EC 4.2.2.13 and EC 5.3.2.7.
- Unlike EC 4.2.1.110 the enzyme is specific for 1,5-anhydro-D-fructose as substrate and shows no activity toward aldose-2-uloses such as 2-dehydroglucose; in addition, it is inhibited by its end-product ascopyrone M and it cannot convert the end-product ascopyrone M into microthecin, as can EC 4.2.1.110.
Class: Lyases (EC 4.-.-.-) > Carbon-oxygen lyases (EC 4.2.-.-) > Hydro-lyases (EC 4.2.1.-)
Rhea reactions: 1,5-anhydro-D-fructose = ascopyrone M + H2O (RHEA:15725)
